A KEGG ortholog group

Pathways:
  ABC transporters (map02010)

Functional classification:
  KEGG Orthology (KO) > Brite Hierarchies > Protein families: signaling and cellular processes > Transporters
  Transporters > ABC transporters, eukaryotic type > ABCA (ABC1) subfamily > ABCA5, 6, 8, 9, 10 subgroups

Name of this ortholog: ATP-binding cassette, subfamily A (ABC1), member 9
KEGG ortholog K05651
Symbol: ABCA9

Genes in model organisms:
  Homo sapiens (human): ABCA9
  Mus musculus (house mouse): Abca9
  Rattus norvegicus (rat): Abca9

Cross-references:
  TC: 3.A.1.211

References:
  Piehler A et al. Molecular structure of a novel cholesterol-responsive A subclass ABC transporter, ABCA9. Biochem Biophys Res Commun 295:408-16 (2002) doi:10.1016/S0006-291X(02)00659-9
